EC 2.1.1.124: [cytochrome c]-arginine N-methyltransferase (BRENDA)
Class: Transferases > Transferring one-carbon groups > Methyltransferases
deleted. Now covered by EC 2.1.1.319, type I protein arginine methyltransferase, EC 2.1.1.320, type II protein arginine methyltransferase, EC 2.1.1.321, type III protein arginine methyltransferase and EC 2.1.1.322, type IV protein arginine methyltransferase